Chorismate biosynthesis in Saccharomyces cerevisiae (strain ATCC 204508 / S288c) (Baker's yeast)

Class: Metabolic intermediate biosynthesis

Sub-pathway: chorismate from D-erythrose 4-phosphate and phosphoenolpyruvate
Step 1 of 7: Phospho-2-dehydro-3-deoxyheptonate aldolase, phenylalanine-inhibited, gene ARO3 (YDR035W), UniProt P14843, EC 2.5.1.54
  D-erythrose 4-phosphate + phosphoenolpyruvate + H2O = 7-phospho-2-dehydro-3-deoxy-D-arabino-heptonate + phosphate [RHEA:14717]
  Regulation: Inhibited by phenyalanine.
  Location: Cytoplasm
Step 1 of 7: Phospho-2-dehydro-3-deoxyheptonate aldolase, tyrosine-inhibited, gene ARO4 (YBR249C), UniProt P32449, EC 2.5.1.54
  D-erythrose 4-phosphate + phosphoenolpyruvate + H2O = 7-phospho-2-dehydro-3-deoxy-D-arabino-heptonate + phosphate [RHEA:14717]
  Regulation: Inhibited by tyrosine.
  Location: Cytoplasm
Step 2 of 7: Pentafunctional AROM polypeptide, gene ARO1 (YDR127W), UniProt P08566, EC 4.2.3.4, 2.5.1.19, 2.7.1.71, 4.2.1.10, 1.1.1.25
  7-phospho-2-dehydro-3-deoxy-D-arabino-heptonate = 3-dehydroquinate + phosphate [RHEA:21968]
  3-dehydroquinate = 3-dehydroshikimate + H2O [RHEA:21096]
  shikimate + NADP(+) = 3-dehydroshikimate + NADPH + H(+) [RHEA:17737]
  shikimate + ATP = 3-phosphoshikimate + ADP + H(+) [RHEA:13121]
  3-phosphoshikimate + phosphoenolpyruvate = 5-O-(1-carboxyvinyl)-3-phosphoshikimate + phosphate [RHEA:21256]
  Cofactors: Zn(2+)
  Location: Cytoplasm
  Evidence for the pathway: by sequence model
Step 3 of 7: Pentafunctional AROM polypeptide, gene ARO1 (YDR127W), UniProt P08566, EC 4.2.3.4, 2.5.1.19, 2.7.1.71, 4.2.1.10, 1.1.1.25
  7-phospho-2-dehydro-3-deoxy-D-arabino-heptonate = 3-dehydroquinate + phosphate [RHEA:21968]
  3-dehydroquinate = 3-dehydroshikimate + H2O [RHEA:21096]
  shikimate + NADP(+) = 3-dehydroshikimate + NADPH + H(+) [RHEA:17737]
  shikimate + ATP = 3-phosphoshikimate + ADP + H(+) [RHEA:13121]
  3-phosphoshikimate + phosphoenolpyruvate = 5-O-(1-carboxyvinyl)-3-phosphoshikimate + phosphate [RHEA:21256]
  Cofactors: Zn(2+)
  Location: Cytoplasm
  Evidence for the pathway: by sequence model
Step 4 of 7: Pentafunctional AROM polypeptide, gene ARO1 (YDR127W), UniProt P08566, EC 4.2.3.4, 2.5.1.19, 2.7.1.71, 4.2.1.10, 1.1.1.25
  7-phospho-2-dehydro-3-deoxy-D-arabino-heptonate = 3-dehydroquinate + phosphate [RHEA:21968]
  3-dehydroquinate = 3-dehydroshikimate + H2O [RHEA:21096]
  shikimate + NADP(+) = 3-dehydroshikimate + NADPH + H(+) [RHEA:17737]
  shikimate + ATP = 3-phosphoshikimate + ADP + H(+) [RHEA:13121]
  3-phosphoshikimate + phosphoenolpyruvate = 5-O-(1-carboxyvinyl)-3-phosphoshikimate + phosphate [RHEA:21256]
  Cofactors: Zn(2+)
  Location: Cytoplasm
  Function: The AROM polypeptide catalyzes 5 consecutive enzymatic reactions in prechorismate polyaromatic amino acid biosynthesis.
  Evidence for the pathway: by sequence model
Step 5 of 7: Pentafunctional AROM polypeptide, gene ARO1 (YDR127W), UniProt P08566, EC 4.2.3.4, 2.5.1.19, 2.7.1.71, 4.2.1.10, 1.1.1.25
  7-phospho-2-dehydro-3-deoxy-D-arabino-heptonate = 3-dehydroquinate + phosphate [RHEA:21968]
  3-dehydroquinate = 3-dehydroshikimate + H2O [RHEA:21096]
  shikimate + NADP(+) = 3-dehydroshikimate + NADPH + H(+) [RHEA:17737]
  shikimate + ATP = 3-phosphoshikimate + ADP + H(+) [RHEA:13121]
  3-phosphoshikimate + phosphoenolpyruvate = 5-O-(1-carboxyvinyl)-3-phosphoshikimate + phosphate [RHEA:21256]
  Cofactors: Zn(2+)
  Location: Cytoplasm
  Function: The AROM polypeptide catalyzes 5 consecutive enzymatic reactions in prechorismate polyaromatic amino acid biosynthesis.
  Evidence for the pathway: by sequence model
Step 6 of 7: Pentafunctional AROM polypeptide, gene ARO1 (YDR127W), UniProt P08566, EC 4.2.3.4, 2.5.1.19, 2.7.1.71, 4.2.1.10, 1.1.1.25
  7-phospho-2-dehydro-3-deoxy-D-arabino-heptonate = 3-dehydroquinate + phosphate [RHEA:21968]
  3-dehydroquinate = 3-dehydroshikimate + H2O [RHEA:21096]
  shikimate + NADP(+) = 3-dehydroshikimate + NADPH + H(+) [RHEA:17737]
  shikimate + ATP = 3-phosphoshikimate + ADP + H(+) [RHEA:13121]
  3-phosphoshikimate + phosphoenolpyruvate = 5-O-(1-carboxyvinyl)-3-phosphoshikimate + phosphate [RHEA:21256]
  Cofactors: Zn(2+)
  Location: Cytoplasm
  Function: The AROM polypeptide catalyzes 5 consecutive enzymatic reactions in prechorismate polyaromatic amino acid biosynthesis.
  Evidence for the pathway: by sequence model
Step 7 of 7: Chorismate synthase ARO2, gene ARO2 (YGL148W), UniProt P28777, EC 1.5.1.38, 4.2.3.5
  5-O-(1-carboxyvinyl)-3-phosphoshikimate => chorismate + phosphate [RHEA:21020] PMID:8971708
  FMN + NADPH + 2 H(+) => FMNH2 + NADP(+) [RHEA:21624] PMID:8971708
  Function: Bifunctional chorismate synthase and flavin reductase that catalyzes the conversion of 5-enolpyruvylshikimate 3-phosphate (EPSP) to form chorismate, which is the last common intermediate in the synthesis of the three aromatic amino acids phenylalanine, tyrosine and tryptophan (PubMed:8971708). Also acts as a flavin reductase (FR) able to generate reduced flavin mononucleotide in the presence of NADPH (PubMed:8971708).
  Evidence for the pathway: experimental (PMID:361708, PMID:8971708)
